MNXR192942: oxazoline dehydrogenase

Reaction: a [protein]-(S)-2-(C-substituted-aminomethyl)-4-acyl-1,3-thiazole (MNXM1134692) + H2O2 (MNXM732620) = a [protein]-(1S,4R)-2-(C-substituted-aminomethyl)-4-acyl-2-thiazoline (MNXM1134693) + O2 (MNXM735438)
Mass and charge balanced.
Compounds:
- a [protein]-(S)-2-(C-substituted-aminomethyl)-4-acyl-1,3-thiazole (MNXM1134692; metacycM:Protein-Thiazole), C5H3N2OS*3, charge 0, SMILES [*]N[C@@H]([*])C1=NC(C([*])=O)=CS1
- H2O2 (MNXM732620; chebi:16240), H2O2, charge 0, SMILES [H]OO[H]
- a [protein]-(1S,4R)-2-(C-substituted-aminomethyl)-4-acyl-2-thiazoline (MNXM1134693; metacycM:Protein-Thiazoline), C5H5N2OS*3, charge 0, SMILES [*]N[C@@H]([*])C1=N[C@H](C([*])=O)CS1
- O2 (MNXM735438; chebi:15379), O2, charge 0, SMILES O=O
EC numbers: 1.3.3.16 (oxazoline dehydrogenase)

The same reaction in each source database:
- MetaCyc RXN-21189: a [protein]-(1S,4R)-2-(C-substituted-aminomethyl)-4-acyl-2-thiazoline + dioxygen => a [protein]-(S)-2-(C-substituted-aminomethyl)-4-acyl-1,3-thiazole + hydrogen peroxide
